pentagalloylglucose biosynthesis

Organisms with evidence: Quercus robur, Quercus rubra, Rhus typhina
Source: MetaCyc

Identifier: PWY-5475
Pathway class: Hydrolyzable Tannin Biosynthesis
Part of: superpathway of hydrolyzable tannin biosynthesis
Linked pathways: 1,2,3,4,6-pentagalloylglucose -> gallotannin biosynthesis -> cornusiin E biosynthesis
Expected taxonomic range: Magnoliopsida
Expected taxonomic range: Magnoliopsida
References: PMID 14519822, 2757399, 11423141, 15206456, 8991956, 16153405

Summary:
General Background

Hydrolyzable tannins (HT), divided in the two subclasses gallotannins (see gallotannin biosynthesis) and ellagitannins (see cornusiin E biosynthesis) are derivatives of pentagalloylglucose (1,2,3,4,6-penta-O-galloyl-β-D-glucopyranose) [Niemetz00]. The category 'hydrolyzable tannins' is based on the classical definition of Freudenberg [Freudenberg20] who distinguished condensed tannins (also referred to as proanthocyanins; flavonoid origin) and hydrolyzable tannins (esters of gallic acid with typically β-D-glucose). That class of compounds belongs to the more general 'plant polyphenols' (synonym vegetable tannins) which have been intensively studied in the last few decades (reviewed in [Haslam89] [PMID 15206456] [Haslam98]).

The name 'tannin' derived from the pronounced property of these compounds to precipitate proteins which has been used over the centuries for the tannery procedure to produce endurable leather from raw hides. Beside that, hydrolyzable tannins have many antimicrobial, antioxidant and antitumor properties used in human health care [PMID 8991956] and apply the varying amount of astringency as food components/phytonutrients [PMID 14519822]. Hydrolyzable tannins are widely distributed among plants but differ with regard to gallotannins (more restricted occurence) and ellagitannins (broad occurence) [Haddock82].

Hydrolyzable tannins and corresponding enzymes have been localized to the walls of leaf mesophyll cells, vitiating the former hypothesis of 'tannin vacuoles' as major sites for HT formation and deposition. The biogenesis of hydrolyzable tannins also followed a discernible seasonal pattern with galloylglucoses being formed in spring, a peak of ellagitannin biosynthesis observed in summer and tannin degradation taking place in fall [PMID 11423141].

The mono- to penta-substituted esters being generated on the biogenetic way towards pentagalloylglucose are also referred to as 'simple' galloylglucoses in contrast to the 'complex' galloylglucoses produced as the result of further galloylation of pentagalloylglucose [PMID 16153405]. However, that categorization does not indicate the tanning potential of the associated compounds.

About This Pathway

The biosynthesis towards pentagalloylglucose displays a high specificity with a defined metabolic sequence. The first step is the formation of β-glucogallin (1-O-galloyl-β-D-glucopyranose) from gallic acid catalyzed by the UDPG-dependent gallate-1-β-glucosyltransferase [Gross83a]. This compound does not only function as the common acyl acceptor throughout the pentagalloylglucose biosynthetic pathway but exerts in addition a dual role as acyl donor indicating the characteristic of an energy-rich 'activated' compound [Gross83].

The further galloylation follows the metabolic sequence 1,6-digalloylglucose mediated by β-glucogallin O-galloyltransferase [Schmidt87], 1,2,6-trigalloylglucose formed by the enzyme β-glucogallin dikisgalloylglucose O-galloyltransferase [Gross91], 1,2,3,6-tetragalloylglucose being catalyzed by β-glucogallin trikisgalloylglucose O-galloyltransferase [Hagenah93] and finally 1,2,3,4,6-pentagalloylglucose that is formed by β-glucogallin tetrakisgalloylglucose O-galloyltransferase [PMID 2757399].

The formation of 1,2,6-trigalloylglucose can also be catalyzed by an enzyme, i.e. l,6-di-O-galloylglucose: 1,6-di-O-galloylglucose 2-O-galloyltransferase that has been isolated and characterized in Rhus typhina [Denzel91]. This reaction gives rise to a alternative route, using only the substrate 1,6-digalloylglucose instead of the usual β-glucogallin, therefore defined as 'disproportionation'.

Reaction steps:
1. UDP-α-D-glucose + gallate => 1-O-galloyl-β-D-glucose + UDP (EC 2.4.1.136; GALLATE-1-BETA-GLUCOSYLTRANSFERASE-RXN)
   enzyme: gallate-1-β-glucosyltransferase, gene not recorded
   enzyme: gallate 1-β-glucosyltransferase, gene not recorded
   enzyme: gallate-1-beta-glucosyltransferase [Quercus robur], encoded by UGT84A13
2. 2 1-O-galloyl-β-D-glucose => 1-O,6-O-digalloyl-β-D-glucose + D-glucopyranose (EC 2.3.1.90; 2.3.1.90-RXN)
   enzyme: β-glucogallin O-galloyltransferase, gene not recorded; inhibited by dithioerythritol, 2-mercaptoethanol
3. 2 1-O,6-O-digalloyl-β-D-glucose => 1,2,6-trikis-O-galloyl-β-D-glucose + 6-O-galloylglucose (EC 2.3.1.-; RXN-8718)
   enzyme: l,6-di-O-galloylglucose: 1,6-di-O-galloylglucose 2-O-galloyltransferase, gene not recorded; inhibited by 1,2,3,4,6-pentagalloylglucose
4. 1-O,6-O-digalloyl-β-D-glucose + 1-O-galloyl-β-D-glucose => 1,2,6-trikis-O-galloyl-β-D-glucose + D-glucopyranose (EC 2.3.1.-; RXN-8716)
   enzyme: β-glucogallin dikisgalloylglucose O-galloyltransferase, gene not recorded; activated by 1,2,3,4,6-pentagalloylglucose
   follows step 2
5. 1,2,6-trikis-O-galloyl-β-D-glucose + 1-O-galloyl-β-D-glucose => 1,2,3,6-tetrakis-O-galloyl-β-D-glucose + D-glucopyranose (EC 2.3.1.-; RXN-8717)
   enzyme: β-glucogallin trikisgalloylglucose O-galloyltransferase, gene not recorded
   follows step 3
6. 1,2,3,6-tetrakis-O-galloyl-β-D-glucose + 1-O-galloyl-β-D-glucose => 1,2,3,4,6-pentagalloylglucose + D-glucopyranose (EC 2.3.1.143; 2.3.1.143-RXN)
   enzyme: β-glucogallin tetrakisgalloylglucose O-galloyltransferase, gene not recorded

Genes (1): UGT84A13
